Organism: Homo sapiens
Source: DisGeNet, disease

Members (55):
- ABCB1, AKR1C4, ANK3, BDNF, BHLHE40, CACNA1C, CACNA1D, CCK, CCL2, COMT, CPLX1, CPLX2, DIXDC1, DNAH8, DRD1, DRD5, GAD1, GAD2, GRIK2, GRK3, GSK3A, GSK3B, HSPA4, HTR2A, INS, ME2, MMP9, MTHFR, NDUFV2, NR3C1, NTNG1, NTNG2, NTRK1, NTRK2, PDE4B, POMC, PREP, PVALB, RELN, S100B, SERPINA1, SHANK3, SLC5A3, SLC6A4, SNAP25, SP4, SRD5A1, STAB1, SULT4A1, TAC1
- TACR1, TENM4, TRPC3, TRPM2, TSHB

Category: Manic